peppermint oil
Homo sapiens, Comparative Toxicogenomics Database, MeSH C015424

Peppermint oil results in increased expression of mRNA:
- ABCB1, CYP2B6, CYP3A4, NR1I2 (PMID 30071242)

Interactions in context:
- NR1I2 protein affects the reaction [peppermint oil results in increased expression of CYP3A4 mRNA] (PMID 30071242)
